hsa-miR-6732-3p
Homo sapiens, miRTarBase

Content: experimentally tested microRNA to target interactions; genes are those of the organism named

Weak evidence from HITS-CLIP, PMID 19536157 (4):
ELOVL7, KSR2, PLEKHO2, SMIM14

Weak evidence from HITS-CLIP, PMID 21572407 (18):
AHSA2P, ANP32E, AXL, CDC6, CFAP97D1, CRIPT, GK5, H6PD, LIX1L, MRPS14, NUDT4, PDK3, PPFIBP1, SIRAL2, TIMM50, TMEM170A, TRA2B, XPNPEP3

Weak evidence from HITS-CLIP, PMID 23313552 (28):
ACAD8 ACOT13 AHCY APOC3 ATP6AP1 C1GALT1 CARD8 CBS CLN8 FRRS1 FZD2 GNL3L HHIP NHLRC2 PHAX POLR3D SAR1B SLC5A5 TASOR TMEM127 UBXN7 UQCR11 USP6NL WDR77 XIAP
ZNF394 ZNF574 ZNF708

Weak evidence from HITS-CLIP, PMID 23824327 (13):
- ALKBH4 (alkB homolog 4, lysine demethylase)
- ATP1B4 (ATPase Na+/K+ transporting family member beta 4)
- CHMP1B (charged multivesicular body protein 1B)
- DARS2 (aspartyl-tRNA synthetase 2, mitochondrial)
- GARIN1A (golgi associated RAB2 interactor 1A)
- HPS4 (HPS4 biogenesis of lysosomal organelles complex 3 subunit 2)
- LILRA2 (leukocyte immunoglobulin like receptor A2)
- MARCHF2 (membrane associated ring-CH-type finger 2)
- RNF2 (ring finger protein 2)
- SDC1 (syndecan 1)
- SFT2D2 (SFT2 domain containing 2)
- SIGLEC9 (sialic acid binding Ig like lectin 9)
- TNFSF15 (TNF superfamily member 15)

Weak evidence from HITS-CLIP, PMID 27418678 (1):
ASB16

Weak evidence from HITS-CLIP, PMID 28735896 (1):
- ZBTB34 (zinc finger and BTB domain containing 34)

Weak evidence from PAR-CLIP, PMID 20371350 (5):
FAM53C CADM1 RIMBP3C SERBP1 PRICKLE1

Weak evidence from PAR-CLIP, PMID 21572407 (4):
HNRNPA0, IER3IP1, MARCHF6, RPS15A

Weak evidence from PAR-CLIP, PMID 22012620 (9):
HOXA13 MTRNR2L10 MTRNR2L11 MTRNR2L3 MTRNR2L7 PLEKHG5 TNFRSF10D TSLP UGDH

Weak evidence from PAR-CLIP, PMID 22100165 (2):
SEC14L3, TMEM9B

Weak evidence from PAR-CLIP, PMID 22291592 (1):
- GRK6 (G protein-coupled receptor kinase 6)

Weak evidence from PAR-CLIP, PMID 23446348 (18):
- DVL3 (dishevelled segment polarity protein 3)
- EBNA1BP2 (EBNA1 binding protein 2)
- FHL2 (four and a half LIM domains 2)
- ID4 (inhibitor of DNA binding 4)
- LINC02872 (long independently transcribed non-coding RNA 2872)
- MAPKAPK5 (MAPK activated protein kinase 5)
- NRBF2 (nuclear receptor binding factor 2)
- ONECUT3 (one cut homeobox 3)
- PAFAH1B1 (platelet activating factor acetylhydrolase 1b regulatory subunit 1)
- PLA2G2C (phospholipase A2 group IIC)
- PPP6C (protein phosphatase 6 catalytic subunit)
- RAP2A (RAP2A, member of RAS oncogene family)
- S1PR2 (sphingosine-1-phosphate receptor 2)
- SON (SON DNA and RNA binding protein)
- TENT5A (terminal nucleotidyltransferase 5A)
- TMT1A (thiol methyltransferase 1A)
- URGCP (upregulator of cell proliferation)
- USP9X (ubiquitin specific peptidase 9 X-linked)

Weak evidence from PAR-CLIP, PMID 23592263 (7):
HNRNPU MAT2A MKNK2 PPP1R15B RASL10B TRIM72 ZNF69

Weak evidence from PAR-CLIP, PMID 24398324 (1):
PLCG2

Weak evidence from PAR-CLIP, PMID 26701625 (1):
- AHCYL2 (adenosylhomocysteinase like 2)

Weak evidence from PAR-CLIP, PMID 27292025 (17):
TRUB2, SLC48A1, ZBTB8A, NCBP3, ATIC, PSD4, NSG2, TMED4, CENPA, ZNF619, CD3D, HIVEP3, TBC1D24, FOXRED2, SRP19, REEP4, ZNF329
